IAA methyl ester (cpd22713) in ModelSEED biochemistry

formula C11H11NO2, charge 0, mass 189.0; SMILES COC(=O)Cc1c[nH]c2ccccc12; InChIKey KTHADMDGDNYQRX-UHFFFAOYSA-N

Synonyms: Indole-3-acetic acid, methyl ester; MeIAA; Methyl (indol-3-yl)acetate; Methyl indol-3-ylacetate; beta-indolylacetic acid methyl ester; indole-3-acetic acid methyl ester; methyl (indol-3-yl)acetate; methyl 1H-indol-3-ylacetate

KEGG C20635; MetaCyc CPD-10546; ChEBI 72782

Formed in:
- S-Adenosyl-L-methionine + Indoleacetate <=> S-Adenosyl-homocysteine + IAA methyl ester (rxn25866, EC 2.1.1.-, 2.1.1.278)
- IAA methyl ester [inside] <=> IAA methyl ester [outside] (rxn32498)
Consumed in:
- H2O + IAA methyl ester <=> H+ + Methanol + Indoleacetate (rxn21076, EC 3.1.1.1)